Organism: Homo sapiens
Source: PhosphoSitePlus regulatory sites

Modified sites with a known effect (8):
- Y4 phosphorylation: ____MDNyADLSDTE | domain LEM | function: molecular association, regulation | protein binding: BAF (disrupted) | PMID 19789182
- Y19 phosphorylation: LTTLLRRyNIPHGPV | domain LEM | function: molecular association, regulation | protein binding: BAF (induced) | PMID 19789182
- Y34 phosphorylation: VGSTRRLyEKKIFEY | domain LEM | function: molecular association, regulation | protein binding: BAF (induced) | PMID 19789182
- S53 O-GlcNAc: RRLSPPSsSAASSYS | function: O-GlcNAc glycosylation | note: induces O-GlcNAcylation at other residues | PMID 24014020
- S54 O-GlcNAc: RLSPPSSsAASSYSF | function: O-GlcNAc glycosylation | note: induces O-GlcNAcylation at other residues | PMID 24014020
- Y161 phosphorylation: MYGRDSAyQSITHYR | function: molecular association, regulation | protein binding: BAF (induced) | PMID 19789182
- S173 O-GlcNAc: HYRPVSAsRSSLDLS | function: O-GlcNAc glycosylation; molecular association, regulation; phosphorylation | protein binding: BAF (disrupted) | PMID 24014020
- S175 phosphorylation: RPVSASRsSLDLSYY | function: molecular association, regulation | protein binding: BAF (disrupted) | PMID 16204256

Protein: EMD (emerin)
Protein type: Cytoskeletal; Membrane protein, integral
UniProt: P50402
